Data on one enzyme class from the literature (BRENDA) (part 6 of 7)
Natural substrates and products in Pseudomonas aeruginosa: palmitoyl-CoA + H2O -> CoA + palmitate [Ohkawa 1979]
Substrates and products in Pseudomonas aeruginosa: 4-nitrophenyl butyrate + H2O -> 4-nitrophenol + butyrate [Ohkawa 1979]; 4-nitrophenyl decanoate + H2O -> 4-nitrophenol + decanoate [Ohkawa 1979]; acyl-CoA + H2O -> CoA + a carboxylate (long-chain fatty-acyl-CoA) [Ohkawa 1979]; DL-palmitoyl carnitine + H2O -> palmitate + DL-carnitine [Ohkawa 1979]; dodecanoyl-CoA + H2O -> CoA + dodecanoate (i.e. lauroyl-CoA) [Ohkawa 1979]; hexadecanoyl-CoA + H2O -> CoA + hexadecanoate (i.e. palmitoyl-CoA) [Ohkawa 1979]; monolauroyl sucrose + H2O -> lauroate + sucrose [Ohkawa 1979]; monopalmitoyl sucrose + H2O -> palmitate + sucrose [Ohkawa 1979]; octadecanoyl-CoA + H2O -> CoA + octadecanoate (i.e. stearoyl-CoA) [Ohkawa 1979]; oleoyl-CoA + H2O -> CoA + oleate [Ohkawa 1979]; polyoxyethylene sorbitan monooleate + H2O -> ? [Ohkawa 1979]
Activators (+) in Pseudomonas aeruginosa: acetone [Ohkawa 1979]; ethanol [Ohkawa 1979]
Inhibitors (-) in Pseudomonas aeruginosa: bovine serum albumin [Ohkawa 1979]; Mg2+ [Ohkawa 1979]; oleic acid [Ohkawa 1979]; SDS [Ohkawa 1979]; Triton X-100 [Ohkawa 1979]
Specific activity in Pseudomonas aeruginosa: 280 µmol/min/mg [Ohkawa 1979]
Localisation in Pseudomonas aeruginosa: cytosol [Ohkawa 1979]; outer membrane [Ohkawa 1979]
Variants in Pseudomonas aeruginosa: mutant PML1551 deficient in OM esterase activity [Ohkawa 1979]
Subunits in Pseudomonas aeruginosa: x * 55000, SDS-PAGE [Ohkawa 1979]
Molecular weight in Pseudomonas aeruginosa: 55000 Da (x * 55000, SDS-PAGE) [Ohkawa 1979]
pH optimum in Pseudomonas aeruginosa: 8.5 [Ohkawa 1979]
Purification in Pseudomonas aeruginosa: 690fold [Ohkawa 1979]
Substrates and products in Streptomyces coelicolor: acyl-CoA + H2O -> CoA + a carboxylate [Kotowska 2002]; ScoT associated with polyketide synthase Cpk from Streptomyces coelicolor A3 is able to hydrolyze acetyl, propionyl, and butyryl residues. ScoT is an alpha/beta hydrolase with Ser90 and His224 in its active site and it clearly prefers propionate [Kotowska 2009]; N-acetylcysteamine acetate -> N-acetylcysteamine + acetate [Kotowska 2009]; N-acetylcysteamine butyrate -> N-acetylcysteamine + butyrate [Kotowska 2009]; N-acetylcysteamine propionate -> N-acetylcysteamine + propionate [Kotowska 2009]; p-nitrophenyl acetate + H2O -> p-nitrophenol + acetate [Kotowska 2009]; p-nitrophenyl butyrate -> p-nitrophenol + butyrate [Kotowska 2009]; p-nitrophenyl propionate -> p-nitrophenol + propionate [Kotowska 2009]
Activators (+) in Streptomyces coelicolor: isopropyl-thio-beta-D-galactoside (inducer) [Kotowska 2009]
KM in Streptomyces coelicolor: 34 mM for N-acetylcysteamine acetate (at pH 7.5, 30°C) [Kotowska 2009]; 52 mM for N-acetylcysteamine propionate (at pH 7.5, 30°C) [Kotowska 2009]; 56 mM for N-acetylcysteamine butyrate (at pH 7.5, 30°C) [Kotowska 2009]
kcat in Streptomyces coelicolor: 0.9 s-1 for N-acetylcysteamine propionate (at pH 7.5, 30°C) [Kotowska 2009]; 1.817 s-1 for N-acetylcysteamine butyrate (at pH 7.5, 30°C) [Kotowska 2009]; 7.5 s-1 for N-acetylcysteamine acetate (at pH 7.5, 30°C) [Kotowska 2009]
Variants in Streptomyces coelicolor: H210Y (activity is close to that of the wild-type) [Kotowska 2009]; H224Y (activity is much lower than that of the wild-type) [Kotowska 2009]; S90A (completely abolishes the hydrolytic activity of ScoT) [Kotowska 2009]; S90C (exhibits some residual activity) [Kotowska 2009]
Cloning in Streptomyces coelicolor: gene scoT, DNA and amino acid sequence determinatin and analysis, expression and functional complementation in deficient Streptomyces fradiae strain [Kotowska 2002]; wild-type ScoT and the H224Y mutant expressed in Escherichia coli BL21(DE3)/pLysS cells. Mutants S90A and S90C expressed in Escherichia coli strain BL21Star(DE3). Mutant H210Y expressed in Escherichia coli BL21Star(DE3) cells additionally transformed with plasmid pGroESL encoding chaperones [Kotowska 2009]
Purification in Streptomyces coelicolor: by nickel affinity chromatography followed by anion-exchange chromatography [Kotowska 2009]
Substrates and products in Bos taurus: arachidonoyl-CoA + H2O -> CoA + arachidonate (most effective substrate) [Sanjanwala 1987]; oleoyl-CoA + H2O -> CoA + oleate [Sanjanwala 1987, Yamada 1996]
Inhibitors (-) in Bos taurus: acetyl-CoA [Sanjanwala 1987]; Ca2+ (weakly inhibitory) [Sanjanwala 1987]; lysophosphatidylcholine (strongly inhibitory) [Sanjanwala 1987]; lysophosphatidylethanolamine (weakly inhibitory) [Sanjanwala 1987]; lysophosphatidylinositol (strong inhibition) [Sanjanwala 1987]; lysophosphatidylserine (weakly inhibitory) [Sanjanwala 1987]; Mg2+ (weak inhibition) [Sanjanwala 1987]; Mn2+ (weakly inhibitory) [Sanjanwala 1987]; sodium deoxycholate [Sanjanwala 1987]; Triton X-100 [Sanjanwala 1987]; Ca2+ [Yamada 1996]; Mg2+ [Yamada 1996]; Mn2+ [Yamada 1996]
KM in Bos taurus: 0.0004 mM for Arachidonoyl-CoA [Sanjanwala 1987]; 0.0026 mM for oleoyl-CoA [Sanjanwala 1987]
Specific activity in Bos taurus: 6 µmol/min/mg [Sanjanwala 1987]
Localisation in Bos taurus: microsome [Sanjanwala 1987]
Source tissue in Bos taurus: heart [Sanjanwala 1987]; brain [Yamada 1996]
Subunits in Bos taurus: x * 40000, SDS-PAGE [Sanjanwala 1987]; x * 41000, SDS-PAGE [Sanjanwala 1987]
Molecular weight in Bos taurus: 40000 Da (x * 40000, SDS-PAGE) [Sanjanwala 1987]; 41000 Da (x * 41000, SDS-PAGE) [Sanjanwala 1987]
Substrates and products in Streptomyces sp.: acetyl-S-N-acetylcysteamine -> N-acetylcysteamine + acetate (efficient hydrolysis, remarkable preferences for acylthioesters) [Zhou 2008]; malonyl-S-N-acetylcysteamine -> N-acetylcysteamine + malonate (limited hydrolysis) [Zhou 2008]; methylmalonyl-S-N-acetylcysteamine -> N-acetylcysteamine + methylmalonate (limited hydrolysis) [Zhou 2008]; p-aminobenzoyl-S-N-acetylcysteamine is no proper substrate [Zhou 2008]; propionyl-S-N-acetylcysteamine -> N-acetylcysteamine + propionate (efficient hydrolysis, remarkable preferences for acylthioesters) [Zhou 2008]
Activators (+) in Streptomyces sp.: overexpression of FscTE under the strong constitutive ermE*p promoter in the wild-type strain, does not suppress FR-008/candicidin formation [Zhou 2008]
KM in Streptomyces sp.: 32 mM for propionyl-S-n-acetylcysteamine (at pH 7.4, 30°C) [Zhou 2008]; 33.4 mM for acetyl-S-N-acetylcysteamine (at pH 7.4, 30°C) [Zhou 2008]
kcat in Streptomyces sp.: 1.193 s-1 for acetyl-S-N-acetylcysteamine (at pH 7.4, 30°C) [Zhou 2008]; 1.82 s-1 for propionyl-S-n-acetylcysteamine (at pH 7.4, 30°C) [Zhou 2008]
Variants in Streptomyces sp.: deletion of FscTE reduces approximately 90% of the FR-008/candicidin production, while the production level is well restored when FscTE is added back to the mutant in trans. Successful complementation of the FscTE mutant with FscTE and tylO, whereas no complementation with nonribosomal peptide synthetase TEII tycF and srfAD [Zhou 2008]; S129A (introduced into mutant ZYJ-4 (shows only 10% of the original FR-008/candicidin production) provides no contribution to the restoration of FR-008/candicidin titer) [Zhou 2008]
Subunits in Streptomyces sp.: monomer (1 * 35000, SDS-PAGE) [Zhou 2008]; monomer (1 * 33855, sequence analysis) [Zhou 2008]
Molecular weight in Streptomyces sp.: 33855 Da (1 * 33855, sequence analysis) [Zhou 2008]; 35000 Da (1 * 35000, SDS-PAGE) [Zhou 2008]
Cloning in Streptomyces sp.: FscTE cloned into vector pET28a and expressed in Escherichia coli BL21(DE3)/pLysE [Zhou 2008]
Purification in Streptomyces sp.: to homogeneity by Ni2+ affinity column chromatography [Zhou 2008]
Application in Streptomyces sp.: degradation (TEII can maintain effective polyketide biosynthesis by selectively removing the nonelongatable residues bound to acyl carrier proteins) [Zhou 2008]
Substrates and products in Amycolatopsis mediterranei: acetyl-CoA + H2O -> CoA + acetate [Claxton 2009]; acetyl-RifM1 + H2O -> ? [Claxton 2009]; butyryl-CoA + H2O -> butanoate + CoA [Claxton 2009]; decanoyl-CoA + H2O -> CoA + decanoate [Claxton 2009]; hexanoyl-CoA + H2O -> CoA + hexanoate [Claxton 2009]; isobutyryl-CoA + H2O -> CoA + isobutyrate [Claxton 2009]; malonyl-CoA + H2O -> CoA + malonate [Claxton 2009]; methylmalonyl-CoA + H2O -> CoA + methylmalonate [Claxton 2009]; methylmalonyl-RifM1 + H2O -> ? [Claxton 2009]; octanoyl-CoA + H2O -> CoA + octanoate [Claxton 2009]; propionyl-CoA + H2O -> CoA + propionate [Claxton 2009]; propionyl-RifM1 + H2O -> ? [Claxton 2009]
Activators (+) in Amycolatopsis mediterranei: movement of a helical lid controls access of substrates to the active site of RifR. The active site of RifR is a classic catalytic triad comprising residues Ser94, Asp200, and His228 [Claxton 2009]
Variants in Amycolatopsis mediterranei: S94A (thioesterase activity is effectively eliminated for all substrates except with isobutyryl-CoA and propionyl-CoA. No breakdown of [14C]acyl-S639A RifM1 substrates) [Claxton 2009]
Subunits in Amycolatopsis mediterranei: monomer (in solution, gel filtration) [Claxton 2009]
Storage in Amycolatopsis mediterranei: -80°C, 50 mM HEPES buffer, pH 7.5, 50 mM NaCl, 1 mM EDTA, 1 mM tris-(2-carboxyethyl)phosphine, 10% (v/v) glycerol [Claxton 2009]
Crystal structure in Amycolatopsis mediterranei: by hanging drop vapor diffusion at 4°C. Two RifR polypeptides in the asymmetric unit (P2(1): a=39.5 A, b=94.6 A, c=63.2 A, beta=90.55°) [Claxton 2009]
Cloning in Amycolatopsis mediterranei: expressed in Escherichia coli strain BL21 StarTM [Claxton 2009]
Purification in Amycolatopsis mediterranei: by gel filtration and metal affinity column [Claxton 2009]
Natural substrates and products in Diutina rugosa: palmitoyl-CoA + H2O -> CoA + palmitate [Diczfalusy 1996]
Substrates and products in Diutina rugosa: arachidonoyl-CoA + H2O -> CoA + arachidonate [Diczfalusy 1996]; dodecanoyl-CoA + H2O -> CoA + dodecanoate (i.e. lauroyl-CoA) [Diczfalusy 1996]; hexadecanoyl-CoA + H2O -> CoA + hexadecanoate (i.e. palmitoyl-CoA) [Diczfalusy 1996]; octadecanoyl-CoA + H2O -> CoA + octadecanoate (i.e. stearoyl-CoA) [Diczfalusy 1996]; oleoyl-CoA + H2O -> CoA + oleate [Diczfalusy 1996]; tetradecanoyl-CoA + H2O -> CoA + tetradecanoate (i.e. myristoyl-CoA) [Diczfalusy 1996]
Metals and ions in Diutina rugosa: Ca2+ (slightly stimulates at low concentrations) [Diczfalusy 1996]; Mg2+ (slightly stimulates at low concentrations) [Diczfalusy 1996]
Activators (+) in Diutina rugosa: Triton X-100 (slightly stimulates at low concentrations) [Diczfalusy 1996]
Inhibitors (-) in Diutina rugosa: diisopropylfluorophosphate [Diczfalusy 1996]; Mg2+ [Diczfalusy 1996]; p-chloromercuribenzoic acid [Diczfalusy 1996]; Triton X-100 [Diczfalusy 1996]
KM in Diutina rugosa: 0.325 mM for dodecanoyl-CoA [Diczfalusy 1996]
Specific activity in Diutina rugosa: 90 µmol/min/mg [Diczfalusy 1996]
Subunits in Diutina rugosa: x * 40000, SDS-PAGE [Diczfalusy 1996]; monomer (1 * 40000, SDS-PAGE) [Diczfalusy 1996]
Molecular weight in Diutina rugosa: 40000 Da (gel filtration) [Diczfalusy 1996]
pH optimum in Diutina rugosa: 7-7.5 [Diczfalusy 1996]
Temperature optimum in Diutina rugosa: 45 °C [Diczfalusy 1996]
Substrates and products in Spinacia oleracea: decanoyl-CoA + H2O -> CoA + decanoate [Joyard 1980]; dodecanoyl-CoA + H2O -> CoA + dodecanoate (i.e. lauroyl-CoA) [Joyard 1980]; hexadecanoyl-CoA + H2O -> CoA + hexadecanoate (i.e. palmitoyl-CoA) [Joyard 1980]; octadecanoyl-CoA + H2O -> CoA + octadecanoate (i.e. stearoyl-CoA) [Joyard 1980]; oleoyl-CoA + H2O -> CoA + oleate (just slowly hydrolyzed) [Joyard 1980]; tetradecanoyl-CoA + H2O -> CoA + tetradecanoate (i.e. myristoyl-CoA) [Joyard 1980]
Activators (+) in Spinacia oleracea: bovine serum albumin [Joyard 1980]
Inhibitors (-) in Spinacia oleracea: Ca2+ (10 mM inhibits the enzyme by 30-35%) [Joyard 1980]; Mg2+ (10 mM inhibits the enzyme by 30-35%) [Joyard 1980]; oleic acid (1 mM inhibits by 90%) [Joyard 1980]; palmitic acid (1 mM inhibits by 30%) [Joyard 1980]; unsaturated fatty acids [Joyard 1980]
Localisation in Spinacia oleracea: chloroplast [Joyard 1980]; peroxisome [Joyard 1980]
pH optimum in Spinacia oleracea: 9 [Joyard 1980]
Storage in Spinacia oleracea: -20°C over 1 month [Joyard 1980]
Natural substrates and products in Pisum sativum: palmitoyl-CoA + H2O -> CoA + palmitate [Murphy 1984]
Substrates and products in Pisum sativum: hexadecanoyl-CoA + H2O -> CoA + hexadecanoate (i.e. palmitoyl-CoA) [Murphy 1984]; octadecanoyl-CoA + H2O -> CoA + octadecanoate (i.e. stearoyl-CoA) [Murphy 1984]; oleoyl-CoA + H2O -> CoA + oleate [Murphy 1984]
Inhibitors (-) in Pisum sativum: Ca2+ [Murphy 1984]
Localisation in Pisum sativum: chloroplast [Murphy 1984]; microsome [Murphy 1984]; outer membrane [Murphy 1984]
Source tissue in Pisum sativum: leaf [Murphy 1984]
Molecular weight in Pisum sativum: 28000 Da (gel filtration, thioesterase I) [Murphy 1984]; 139000 Da (gel filtration, thioesterase III) [Murphy 1984]; 140000 Da (gel filtration, thioesterase II) [Murphy 1984]
Purification in Pisum sativum: 100fold, thioesterase II [Murphy 1984]; 280fold, thioesterase III [Murphy 1984]; 4600fold, thioesterase I [Murphy 1984]
Natural substrates and products in Mougeotia scalaris: palmitoyl-CoA + H2O -> CoA + palmitate [Winkler 1988]
Substrates and products in Mougeotia scalaris: decanoyl-CoA + H2O -> CoA + decanoate [Winkler 1988]; dodecanoyl-CoA + H2O -> CoA + dodecanoate (i.e. lauroyl-CoA) [Winkler 1988]; hexadecanoyl-CoA + H2O -> CoA + hexadecanoate (i.e. palmitoyl-CoA) [Winkler 1988]; hexanoyl-CoA + H2O -> CoA + hexanoate [Winkler 1988]; n-butyryl-CoA + H2O -> CoA + n-butanoate [Winkler 1988]; octadecanoyl-CoA + H2O -> CoA + octadecanoate (i.e. stearoyl-CoA) [Winkler 1988]
Activators (+) in Mougeotia scalaris: Clofibrate [Winkler 1988]; monoethylhexylphthalate [Winkler 1988]
KM in Mougeotia scalaris: 0.07-0.08 mM for hexadecanoyl-CoA [Winkler 1988]
Specific activity in Mougeotia scalaris: 0.2-1.2 µmol/min/mg [Winkler 1988]
Localisation in Mougeotia scalaris: chloroplast [Winkler 1988]; peroxisome [Winkler 1988]
pH optimum in Mougeotia scalaris: 6.5 [Winkler 1988]
Natural substrates and products in Cavia porcellus: palmitoyl-CoA + H2O -> CoA + palmitate [Yamada 1996]
Substrates and products in Cavia porcellus: oleoyl-CoA + H2O -> CoA + oleate [Fisher 1978, Yamada 1996]; hexadecanoyl-CoA + H2O -> CoA + hexadecanoate (i.e. palmitoyl-CoA) [Yamada 1996]
Activators (+) in Cavia porcellus: 1-acyl-sn-glycero-3-phosphocholine (0.5 mM stimulates acylation 3-9fold) [Fisher 1978]
Inhibitors (-) in Cavia porcellus: bovine serum albumin [Fisher 1978]
KM in Cavia porcellus: 0.012 mM for hexadecanoyl-CoA [Fisher 1978]
Specific activity in Cavia porcellus: 0.021 µmol/min/mg [Berge 1979b]
Localisation in Cavia porcellus: mitochondrion [Berge 1979b, Fisher 1978]; microsome [Fisher 1978]
Source tissue in Cavia porcellus: brown adipose tissue [Berge 1979b]; cerebral cortex [Fisher 1978, Yamada 1996]; brain [Yamada 1996]
Natural substrates and products in Eremosphaera viridis: palmitoyl-CoA + H2O -> CoA + palmitate [Winkler 1988]
Substrates and products in Eremosphaera viridis: decanoyl-CoA + H2O -> CoA + decanoate [Winkler 1988]; dodecanoyl-CoA + H2O -> CoA + dodecanoate (i.e. lauroyl-CoA) [Winkler 1988]; hexadecanoyl-CoA + H2O -> CoA + hexadecanoate (i.e. palmitoyl-CoA) [Winkler 1988]; hexanoyl-CoA + H2O -> CoA + hexanoate [Winkler 1988]; n-butyryl-CoA + H2O -> CoA + n-butanoate [Winkler 1988]; octadecanoyl-CoA + H2O -> CoA + octadecanoate (i.e. stearoyl-CoA) [Winkler 1988]
Activators (+) in Eremosphaera viridis: Clofibrate [Winkler 1988]; monoethylhexylphthalate [Winkler 1988]
Localisation in Eremosphaera viridis: mitochondrion [Winkler 1988]; peroxisome [Winkler 1988]
pH optimum in Eremosphaera viridis: 6.5 (in the mitochondria) [Winkler 1988]; 8 (in the peroxisomes) [Winkler 1988]
Natural substrates and products in Bumilleriopsis filiformis: palmitoyl-CoA + H2O -> CoA + palmitate [Winkler 1988]
Substrates and products in Bumilleriopsis filiformis: decanoyl-CoA + H2O -> CoA + decanoate [Winkler 1988]; dodecanoyl-CoA + H2O -> CoA + dodecanoate (i.e. lauroyl-CoA) [Winkler 1988]; hexadecanoyl-CoA + H2O -> CoA + hexadecanoate (i.e. palmitoyl-CoA) [Winkler 1988]; hexanoyl-CoA + H2O -> CoA + hexanoate [Winkler 1988]; n-butyryl-CoA + H2O -> CoA + n-butanoate [Winkler 1988]; octadecanoyl-CoA + H2O -> CoA + octadecanoate (i.e. stearoyl-CoA) [Winkler 1988]
Activators (+) in Bumilleriopsis filiformis: Clofibrate [Winkler 1988]; monoethylhexylphthalate [Winkler 1988]
Localisation in Bumilleriopsis filiformis: mitochondrion [Winkler 1988]
pH optimum in Bumilleriopsis filiformis: 8 [Winkler 1988]
Natural substrates and products in Cricetulus griseus: hexadecanoyl-CoA + H2O -> CoA + hexadecanoate (i.e. palmitoyl-CoA) [Engberg 1997]
Substrates and products in Cricetulus griseus: acyl-CoA + H2O -> CoA + a carboxylate [Engberg 1997]; decanoyl-CoA + H2O -> CoA + decanoate [Engberg 1997]; dodecanoyl-CoA + H2O -> CoA + dodecanoate [Engberg 1997]; octadecanoyl-CoA + H2O -> CoA + octadecanoate [Engberg 1997]; octanoyl-CoA + H2O -> CoA + octanoate [Engberg 1997]; tetradecanoyl-CoA + H2O -> CoA + tetradecanoate (best substrate) [Engberg 1997]; tetradecanoyl-CoA + H2O -> CoA + tetradecanoate (i.e. myristoyl-CoA) [Engberg 1997]
KM in Cricetulus griseus: 0.002 mM for hexadecanoyl-CoA [Engberg 1997]
Specific activity in Cricetulus griseus: 0.086 µmol/min/mg (CHO cells, substrate palmitoyl-CoA) [Engberg 1997]
Source tissue in Cricetulus griseus: CHO cell [Engberg 1997]
Natural substrates and products in Streptomyces venezuelae: involved in the biosynthesis of the polyketide pikromycin [Kim 2002]
Substrates and products in Streptomyces venezuelae: acetyl-CoA + H2O -> CoA + acetate (poor substrate) [Kim 2002]; acyl-CoA + H2O -> CoA + a carboxylate [Kim 2002]; butyryl-[acyl-carrier protein] + H2O -> butanoate + acyl-carrier protein [Kim 2002]; malonyl-CoA + H2O -> CoA + malonate [Kim 2002]; n-butyryl-CoA + H2O -> CoA + n-butanoate [Kim 2002]; propionyl-CoA + H2O -> CoA + propionate [Kim 2002]; propionyl-[acyl-carrier protein] + H2O -> propionate + acyl-carrier protein [Kim 2002]
Cloning in Streptomyces venezuelae: expression in Escherichia coli BL21 as His-tagged protein [Kim 2002]
Purification in Streptomyces venezuelae: recombinant from Escherichia coli BL21 as His-tagged enzyme, to homogeneity [Kim 2002]
Activators (+) in Pseudomonas aeruginosa PAO1: PA5185 contains Asp26 [Chruszcz 2008]
Subunits in Pseudomonas aeruginosa PAO1: homotetramer (gel filtration) [Chruszcz 2008]; tetramer (experimental data and theoretical predictions, gel filtration) [Chruszcz 2008]
Crystal structure in Pseudomonas aeruginosa PAO1: crystals of Se-Met-substituted protein or of the native protein obtained by hanging-drop vapor diffusion, to 1.9 A resolution. Usage of additives (ATP, 4-(2-hydroxyethyl)-1-piperazinepropanesulfonic acid, 2-(N-morpholino)ethanesulfonic acid at pH 5.9, 3-(N-morpholino)propanesulfonic acid, HEPES at pH 7.0, sodium diphosphate, glucose-6-phosphate, nondetergent sulfobetaines 201 or 256, sodium CoA, lithium myristoyl-CoA, lithium benzoyl-CoA and lithium acetyl-CoA), yielding new crystal forms. The PA5185 protein crystallizes in four different forms. Crystal growth of PA5185 optimized by applying additives with chemical similarity to a fragment of a putative PA5185 substrate (CoA or its derivative). Application of function-biased additives can be used as a standard optimization protocol for producing improved diffraction, or new crystal forms, which may lead to better understanding of the biological functions of proteins like PA5185 [Chruszcz 2008]; hanging-drop vapor diffusion method [Chruszcz 2008]
Cloning in Pseudomonas aeruginosa PAO1: expressed in Escherichia coli B834(DE3)pLysS [Chruszcz 2008]; native protein expressed using a modified pET-15b plasmid transformed into B834-(DE3)pLysS Escherichia coli cells [Chruszcz 2008]
Purification in Pseudomonas aeruginosa PAO1: immobilized metal ion affinity chromatography (Ni2+), gel filtration [Chruszcz 2008]
Natural substrates and products in Mycolicibacterium phlei: palmitoyl-CoA + H2O -> CoA + palmitate [Vance 1973]
Substrates and products in Mycolicibacterium phlei: acyl-CoA + H2O -> CoA + a carboxylate (long-chain fatty-acyl-CoA) [Vance 1973]; decanoyl-CoA + H2O -> CoA + decanoate [Vance 1973]; hexadecanoyl-CoA + H2O -> CoA + hexadecanoate (i.e. palmitoyl-CoA) [Vance 1973]; octadecanoyl-CoA + H2O -> CoA + octadecanoate (i.e. stearoyl-CoA) [Vance 1973]
Activators (+) in Mycolicibacterium phlei: Elongation factor (chain elongation) [Vance 1973]
Molecular weight in Mycolicibacterium phlei: 10500 Da (gel filtration) [Vance 1973]
Purification in Mycolicibacterium phlei: 46fold [Vance 1973]
Substrates and products in Columba sp.: hexanoyl-CoA + H2O -> CoA + hexanoate [Kumar 1975]; malonyl-CoA + H2O -> CoA + malonate [Kumar 1975]
Source tissue in Columba sp.: liver [Barnes jr. 1968, Kumar 1975]
Molecular weight in Columba sp.: 500000 multienzyme complex [Kumar 1975]
pH stability in Columba sp.: additional information [Kumar 1975]
pH Range in Columba sp.: 6 8 [Kumar 1975]
Natural substrates and products in Gallus gallus: palmitoyl-CoA + H2O -> CoA + palmitate [Pazirandeh 1991]
Substrates and products in Gallus gallus: hexadecanoyl-CoA + H2O -> CoA + hexadecanoate (i.e. palmitoyl-CoA) [Pazirandeh 1991]
Inhibitors (-) in Gallus gallus: diethyldicarbonate [Pazirandeh 1991]; iodoacetamide [Pazirandeh 1991]
Source tissue in Gallus gallus: liver [Pazirandeh 1991]
Cloning in Gallus gallus: expression in Escherichia coli [Pazirandeh 1991]
Substrates and products in Streptomyces sp. FR-008: acetyl-S-N-acetylcysteamine -> N-acetylcysteamine + acetate (efficient hydrolysis, remarkable preferences for acylthioesters) [Zhou 2008]; malonyl-S-N-acetylcysteamine -> N-acetylcysteamine + malonate (limited hydrolysis) [Zhou 2008]; methylmalonyl-S-N-acetylcysteamine -> N-acetylcysteamine + methylmalonate (limited hydrolysis) [Zhou 2008]; p-aminobenzoyl-S-N-acetylcysteamine is no proper substrate [Zhou 2008]; propionyl-S-N-acetylcysteamine -> N-acetylcysteamine + propionate (efficient hydrolysis, remarkable preferences for acylthioesters) [Zhou 2008]
Crystal structure in Yersinia pestis: crystallized using the vapour-diffusion hanging-drop technique at pH 7.0 and 17°C. Crystals are diffracted to 2.0 A resolution [Swarbrick 2013]
Cloning in Yersinia pestis: expressed in Escherichia coli as a His-tagged fusion protein [Swarbrick 2013]
Purification in Yersinia pestis: using Ni-NTA chromatography [Swarbrick 2013]
Substrates and products in Streptomyces chartreusis NRRL 3882: acetyl-CoA + H2O -> CoA + acetate (23% activity compared to cezomycin-CoA) [Wu 2018]; benzoyl-CoA + H2O -> CoA + benzoate (16% activity compared to cezomycin-CoA) [Wu 2018]; malonyl-CoA + H2O -> CoA + malonate (20% activity compared to cezomycin-CoA) [Wu 2018]; no activity with 3-S-N-acetylcysteamine. The enzyme is not involved in the release of calcimycin from the polyketide megasynthase [Wu 2018]; palmitoyl-CoA + H2O -> CoA + palmitate (1% activity compared to cezomycin-CoA) [Wu 2018]
Reaction and mechanism in Mycobacterium tuberculosis: an acyl-CoA + H2O = CoA + a carboxylate (molecular dynamics studies show that certain residues of the substrate binding tunnel are flexibel and thus modulate the length of the tunnel) [Maity 2012]
Crystal structure in Mycobacterium tuberculosis: crystal structure of Rv0098 bound to dodecanoic acid is shown [Maity 2012]
Natural substrates and products in Mesocricetus auratus: palmitoyl-CoA + H2O -> CoA + palmitate [Yamada 1996]
Substrates and products in Mesocricetus auratus: hexadecanoyl-CoA + H2O -> CoA + hexadecanoate (i.e. palmitoyl-CoA) [Yamada 1996]
Source tissue in Mesocricetus auratus: brain [Yamada 1996]
Natural substrates and products in Platyrrhini: palmitoyl-CoA + H2O -> CoA + palmitate [Yamada 1996]
Substrates and products in Platyrrhini: hexadecanoyl-CoA + H2O -> CoA + hexadecanoate (i.e. palmitoyl-CoA) [Yamada 1996]
Source tissue in Platyrrhini: brain [Yamada 1996]
Localisation in Acinetobacter calcoaceticus: cytosol [Fischer 1986]; outer membrane [Fischer 1986]

Enzyme: EC 3.1.2.20: acyl-CoA hydrolase.
Protein in Pseudomonas aeruginosa: studied in [Ohkawa 1979]
Protein in Streptomyces coelicolor: type II thioesterase [Kotowska 2002]; studied in [Kotowska 2009]
Names used in Streptomyces coelicolor: SCOT [Kotowska 2009]; TE II [Kotowska 2009]; type II thioesterase [Kotowska 2009]
Protein in Bos taurus: studied in [Sanjanwala 1987, Yamada 1996]
Protein in Streptomyces sp.: studied in [Zhou 2008]
Names used in Streptomyces sp.: FscTE [Zhou 2008]; TEII [Zhou 2008]; TEII associated with the FR-008/candicidin gene cluster [Zhou 2008]; type II thioesterase [Zhou 2008]
Protein in Amycolatopsis mediterranei: rifR (Q7BUF9) [Claxton 2009]
Names used in Amycolatopsis mediterranei: RifR [Claxton 2009]; TEII [Claxton 2009]; type II thioesterase [Claxton 2009]
Protein in Diutina rugosa: studied in [Diczfalusy 1996]
Protein in Spinacia oleracea: studied in [Joyard 1980]
Protein in Pisum sativum: studied in [Murphy 1984]
Protein in Mougeotia scalaris: studied in [Winkler 1988]
Protein in Cavia porcellus: studied in [Berge 1979b, Fisher 1978]; albino Hartley guinea pig [Yamada 1996]
Protein in Eremosphaera viridis: studied in [Winkler 1988]
Protein in Bumilleriopsis filiformis: studied in [Winkler 1988]
Protein in Cricetulus griseus: studied in [Engberg 1997]
Protein in Streptomyces venezuelae: pikAV (Q9ZGI1) (thioesterase II, gene pikAV) [Kim 2002]
Protein in Pseudomonas aeruginosa PAO1: PA5185 (Q9HU04) [Chruszcz 2008]
Names used in Pseudomonas aeruginosa PAO1: PA5185 [Chruszcz 2008]; thioesterase PA5185 [Chruszcz 2008]
Protein in Mycolicibacterium phlei: studied in [Vance 1973]
Protein in Columba sp.: studied in [Barnes jr. 1968, Kumar 1975]
Protein in Gallus gallus: studied in [Pazirandeh 1991]
Protein in Streptomyces sp. FR-008: studied in [Zhou 2008]
Protein in Yersinia pestis: Q0WCE2 [Swarbrick 2013]
Names used in Yersinia pestis: acyl-CoA thioesterase [Swarbrick 2013]; tesB [Swarbrick 2013]
Protein in Streptomyces chartreusis NRRL 3882: studied in [Wu 2018]
Protein in Mycobacterium tuberculosis: fcoT (P9WM67) [Maity 2012]
Names used in Mycobacterium tuberculosis: Rv0098 (locus name) [Maity 2012]; thioesterase [Maity 2012]
Protein in Mesocricetus auratus: studied in [Yamada 1996]
Protein in Platyrrhini: crab eating [Yamada 1996]
Protein in Acinetobacter calcoaceticus: studied in [Fischer 1986]

References:
[Berge 1979b] Berge, R.K.; Slinde, E.; Farstad, M. Intracellular localization of long-chain acyl-coenzyme A hydrolase and acyl-L-carnitine hydrolase in brown adipose tissue from guinea pigs (1979), Biochem. J., 182, 347-351.
[Barnes jr. 1968] Barnes jr., E.M.; Wakil, S.J. Studies on the mechanism of fatty acid synthesis. XIX. Preparation and general properties of palmityl thioesterase (1968), J. Biol. Chem., 243, 2955-2962.
[Vance 1973] Vance, D.E.; Esders, T.W.; Bloch, K. On the role of a palmityl thioesterase in fatty acid elongation (1973), J. Biol. Chem., 248, 2310-2316.
[Kumar 1975] Kumar, S. Functional deacylases of pigeon liver fatty acid synthetase complex (1975), J. Biol. Chem., 250, 5150-5158.
[Fisher 1978] Fisher, S.K.; Rowe, C.E. Acylation of lysophosphatidylcholine by subcellular fractions of guinea-pig cerebral cortex: subcellular distributions of acyl-coenzyme A synthetase and acyl-coenzyme A hydrolase (1978), Biochem. Soc. Trans., 6, 101.
[Ohkawa 1979] Ohkawa, I.; Shiga, S.; Kageyama, M. An esterase on the outer membrane of Pseudomonas aeruginosa for the hydrolysis of long chain acyl esters (1979), J. Biochem., 86, 643-656.
[Joyard 1980] Joyard, J.; Stumpf, P.K. Characterization of an acyl-coenzyme A thioesterase associated with the envelope of spinach chloroplasts (1980), Plant Physiol., 65, 1039-1043.
[Murphy 1984] Murphy, D.J.; Mukherjee, K.D.; Latzko, E.; Woodrow, I.E. Solubilization, purification and kinetic properties of three membrane-bound long-chain acyl-coenzyme-A thioesterases from microsomes of photosynthetic tissue (1984), Eur. J. Biochem., 142, 43-48.
[Fischer 1986] Fischer, B.E. Localization of hydrolytic enzymes in Acinetobacter calcoaceticus (1986), J. Basic Microbiol., 26, 9-14.
[Sanjanwala 1987] Sanjanwala, M.; Sun, G.Y.; MacQuarrie, R.A. Purification of long-chain acyl-CoA hydrolase from bovine heart microsomes and regulation of activity by lysophospholipids (1987), Arch. Biochem. Biophys., 258, 299-306.
[Winkler 1988] Winkler, U.; Saeftel, W.; Stabenau, H. Beta-oxidation of fatty acids in algae: Localization of thiolase and acyl-CoA oxidizing enzymes in three different organisms (1988), Planta, 175, 91-98.
[Pazirandeh 1991] Pazirandeh, M.; Chirala, S.S.; Wakil, S.J. Site-directed mutagenesis studies on the recombinant thioesterase domain of chicken fatty acid synthase expressed in Escherichia coli (1991), J. Biol. Chem., 266, 20946-20952.
[Yamada 1996] Yamada, J.; Furihata, T.; Tamura, H.; Watanabe, T.; Suga, T. Long-chain acyl-CoA hydrolase from rat brain cytosol: purification, characterization, and immunohistochemical localization (1996), Arch. Biochem. Biophys., 326, 106-114.
[Diczfalusy 1996] Diczfalusy, M.A.; Alexson, S.E.H. Isolation and characterization of novel long-chain acyl-CoA thioesterase/carboxylesterase isoenzymes from Candida rugosa (1996), Arch. Biochem. Biophys., 334, 104-112.
[Engberg 1997] Engberg, S.T.; Aoyama, T.; Alexson, S.E.H.; Hashimoto, T.; Svensson, L.T. Peroxisome proliferator-induced acyl-CoA thioesterase from rat liver cytosol: molecular cloning and functional expression in chinese hamster ovary cells (1997), Biochem. J., 323, 525-531.
[Kotowska 2002] Kotowska, M.; Pawlik, K.; Butler, A.R.; Cundliffe, E.; Takano, E.; Kuczek, K. Type II thioesterase from Streptomyces coelicolor A3(2) (2002), Microbiology, 148, 1777-1783.
[Kim 2002] Kim, B.S.; Cropp, T.A.; Beck, B.J.; Sherman, D.H.; Reynolds, K.A. Biochemical evidence for an editing role of thioesterase II in the biosynthesis of the polyketide pikromycin (2002), J. Biol. Chem., 277, 48028-48034.
[Zhou 2008] Zhou, Y.; Meng, Q.; You, D.; Li, J.; Chen, S.; Ding, D.; Zhou, X.; Zhou, H.; Bai, L.; Deng, Z. Selective removal of aberrant extender units by a type II thioesterase for efficient FR-008/candicidin biosynthesis in Streptomyces sp. strain FR-008 (2008), Appl. Environ. Microbiol., 74, 7235-7242.
[Kotowska 2009] Kotowska, M.; Pawlik, K.; Smulczyk-Krawczyszyn, A.; Bartosz-Bechowski, H.; Kuczek, K. Type II thioesterase ScoT, associated with Streptomyces coelicolor A3(2) modular polyketide synthase Cpk, hydrolyzes acyl residues and has a preference for propionate (2009), Appl. Environ. Microbiol., 75, 887-896.
[Chruszcz 2008] Chruszcz, M.; Zimmerman, M.D.; Wang, S.; Koclega, K.D.; Zheng, H.; Evdokimova, E.; Kudritska, M.; Cymborowski, M.; Savchenko, A.; Edwards, A.; Minor, W. Function-Biased Choice of Additives for Optimization of Protein Crystallization: The Case of the Putative Thioesterase PA5185 from Pseudomonas aeruginosa PAO1 (2008), Cryst. Growth Des., 8, 4054-4061.
[Claxton 2009] Claxton, H.B.; Akey, D.L.; Silver, M.K.; Admiraal, S.J.; Smith, J.L. Structure and functional analysis of RifR, the type II thioesterase from the rifamycin biosynthetic pathway (2009), J. Biol. Chem., 284, 5021-5029.
[Swarbrick 2013] Swarbrick, C.M.; Patterson, E.I.; Forwood, J.K. Crystallization of the acyl-CoA thioesterase TesB from Yersinia pestis (2013), Acta Crystallogr. Sect. F, 69, 188-190.
[Maity 2012] Maity, K.; Bajaj, P.; Surolia, N.; Surolia, A.; Suguna, K. Insights into the Substrate Specificity of a Thioesterase Rv0098 of Mycobacterium Tuberculosis through X-ray Crystallographic and Molecular Dynamics Studies (2012), J. Biomol. Struct. Dyn., 29, 973-983.
[Wu 2018] Wu, H.; Liang, J.; Gou, L.; Wu, Q.; Liang, W.J.; Zhou, X.; Bruce, I.J.; Deng, Z.; Wang, Z. Recycling of overactivated acyls by a type II thioesterase during calcimycin biosynthesis in Streptomyces chartreusis NRRL 3882 (2018), Appl. Environ. Microbiol., 84, e00587-18 .